Caption: The roles of cGMP and S-nitrosylation in NO-based signaling (A) and enzymatic protein denitrosylation mediated by the S-nitrosoglutathione reductase (GSNOR) and thioredoxin (Trx) systems (B). (A) NO synthase (NOS) synthesizes NO, which may activate soluble guanylyl cyclase and thereby enhance production of cGMP (left) or subserve protein S-nitrosylation (right). The cGMP-dependent pathway is deactivated by cGMP-phosphodiesterase (PDE), which hydrolyzes cGMP to GMP (PDE may also be activated allosterically by cGMP). The SNO-based mechanisms are dynamically regulated via S-nitrosylation and denitrosylation of a multitude of cysteine-containing proteins. In contrast to the multiple elements regulated by S-nitrosylation, the cGMP-based signaling system relies primarily on the cGMP-dependent protein kinase, PKG. (B) Proteins undergo reversible S-nitrosylation and denitrosylation (center). Denitrosylation mediated by GSNOR is depicted on the left. Transnitrosylation of glutathione (GSH) by S-nitrosylated proteins generates GSNO and native protein. GSNO undergoes NADH-dependent reduction by GSNOR to generate glutathione S-hydroxysulfenamide (GSNHOH), which can undergo further reaction with GSH to generate oxidized glutathione (GSSG). The redox cycle is completed by reduction of GSSG to GSH via GSSG reductase. Denitrosylation mediated by the thioredoxin (Trx) system is depicted on the right. The active site dithiol motif (CXXC) of Trx1 (cytoplasmic) or Trx2 (mitochondrial) undergoes oxidation coupled to denitrosylation of SNO substrate. Oxidized Trx is reduced by the selenoprotein thioredoxin reductase (TrxR), which employs the reducing power of NADPH to regenerate active Trx.
Paper: S-Nitrosylation in Cardiovascular Signaling. Brian Lima, et al. Circ Res. ;106(4):633-646. PMC2891248, F1
Pathway figure: Roles of cGMP and S-nitrosylation in NO-based signaling (A) and enzymatic protein denitrosylation mediated by the S-nitrosoglutathione reductase (GSNOR) and thioredoxin (Trx) systems (B)
